Organism: Homo sapiens

Steps (the source gives no order):

Step 1. Conjugation of SUMO3 to UBA2:SAE1
Equation: SUMO3 + UBA2:SAE1 + ATP => PPi + AMP + SUMO3:UBA2:SAE1
Location: nucleoplasm
Catalyst: UBA2:SAE1, SUMO activating enzyme activity (active unit: UBA2)
The UBA2:SAE1 complex catalyzes the formation of a thioester bond between SUMO3 and cysteine-173 of UBA2 (Tatham et al. 2001, Werner et al. 2009). ATP reacts with the C-terminal glycine residue of SUMO3 to yield pyrophosphate and a transient intermediate, SUMO3 adenylate, which then reacts with the thiol group of the cysteine residue on UBA2.
Where:
  UBA2:SAE1 = complex of SAE1, UBA2
  SUMO3:UBA2:SAE1 = complex of SUMO3:UBA2, SAE1
  SUMO3:UBA2 = complex of SUMO3-C173-UBA2, UBA2-G92-SUMO3
  SUMO3-C173-UBA2: with S-(glycyl)-L-cysteine (Cys-Gly) at 173
  UBA2-G92-SUMO3: with S-(glycyl)-L-cysteine (Cys-Gly) at 92
PMID: 11451954, 19107418
Follows, from another pathway: SENP1,2,5 proteolytically process SUMO3
Leads on, in another pathway, to: Transfer of SUMO3 from E1 to UBE2I (UBC9)

Step 2. Conjugation of SUMO1 to UBA2:SAE1
Equation: UBA2:SAE1 + SUMO1 + ATP => PPi + AMP + SUMO1:UBA2:SAE1
Location: nucleoplasm
Catalyst: UBA2:SAE1, SUMO activating enzyme activity (active unit: UBA2)
The UBA2:SAE1 complex catalyzes the formation of a thioester bond between SUMO1 and cysteine-173 of UBA2 (Desterro et al. 1999, Okuma et al. 1999, Werner et al. 2009, Olsen et al. 2010, Wang and Chen 2010). ATP reacts with the C-terminal glycine residue of SUMO1 to yield pyrophosphate and a transient intermediate, SUMO1 adenylate, which then reacts with the thiol group of the cysteine residue on UBA2.
Where:
  SUMO1:UBA2:SAE1 = complex of SAE1, SUMO1:UBA2
  SUMO1:UBA2 = complex of SUMO1-C173-UBA2, UBA2-G97-SUMO1
  SUMO1-C173-UBA2: with S-(glycyl)-L-cysteine (Cys-Gly) at 173
  UBA2-G97-SUMO1: with S-(glycyl)-L-cysteine (Cys-Gly) at 97
PMID: 10187858, 9920803, 19107418, 20501649, 20164921
Follows, from another pathway: SENP1,2,5 proteolytically process SUMO1
Leads on, in another pathway, to: Transfer of SUMO1 from E1 to UBE2I (UBC9)

Step 3. Conjugation of SUMO2 to UBA2:SAE1
Equation: UBA2:SAE1 + SUMO2 + ATP => PPi + AMP + SUMO2:UBA2:SAE1
Location: nucleoplasm
Catalyst: UBA2:SAE1, SUMO activating enzyme activity (active unit: UBA2)
The UBA2:SAE1 complex catalyzes the formation of a thioester bond between SUMO2 and cysteine-173 of UBA2 (Tatham et al. 2001, Werner et al. 2009). ATP reacts with the C-terminal glycine residue of SUMO2 to yield pyrophosphate and a transient intermediate, SUMO2 adenylate, which then reacts with the thiol group of the cysteine residue on UBA2.
Where:
  SUMO2:UBA2:SAE1 = complex of SUMO2:UBA2, SAE1
  SUMO2:UBA2 = complex of SUMO2-C173-UBA2, UBA2-G93-SUMO2
  SUMO2-C173-UBA2: with S-(glycyl)-L-cysteine (Cys-Gly) at 173
  UBA2-G93-SUMO2: with S-(glycyl)-L-cysteine (Cys-Gly) at 93
PMID: 11451954, 19107418
Follows, from another pathway: SENP1,2,5 proteolytically process SUMO2
Leads on, in another pathway, to: Transfer of SUMO2 from E1 to UBE2I (UBC9)

Members (5): SAE1, SUMO1, SUMO2, SUMO3, UBA2

These steps make up the pathway: SUMO is conjugated to E1 (UBA2:SAE1)
Reactome R-HSA-3065676

Part of: Processing and activation of SUMO

The UBA2:SAE1 complex catalyzes the formation of a thioester linkage between the C-terminal glycine of the mature SUMO and a cysteine residue (cysteine-173) in UBA2 (SAE2) (reviewed in Wang and Dasso 2009, Wilkinson and Henley 2010, Hannoun et al. 2010, Gareau and Lima 2010). During the process the C-terminal glycine residue of SUMO is reacted with ATP to yield pyrophosphate and a transient intermediate, SUMO adenylate. The SUMO adenylate then reacts with the thiol group of the cysteine residue of UBA2 (Olsen et al. 2010).
PMID: 20674646, 21102611, 20164921, 19923268